Pathway figure: Mutational landscape of HCC
Paper: Systemic Treatment for Advanced Hepatocellular Carcinoma. Mohamed Bouattour, et al. Liver Cancer. 2019 Oct;8(5):341-358. PMC6873089, F2
Possible Homo sapiens genes, matched automatically to the figure's text: TP53, CDKN2A, RB1, TERT, CCNE1, ATM, AXIN1, APC, ARID2, MTOR, FGF19, VEGFA, NFE2L2, KEAP1, PI3, PTEN, KRAS, TSC2, TSC1, RPS6KA3, IL6ST, ALB, APOB, FGB, JAK1

Caption: Mutational landscape of HCC. This figure depicts the main signaling pathways mutated in liver carcinogenesis. The main driver genes mutated in HCC in each signaling pathway are shown with the percentages of somatic mutations in each gene. Oncogenes are presented in red and tumor suppressor genes in blue. TERT, CCNE1, and MLL4 are also targeted by recurrent somatic HBV insertions. The TERT gene was either mutated in its promoter or amplified (TERT amp.). ALB, albumin; APC, adenomatosis polyposis coli tumor suppressor; APOB, apolipoprotein B; ARID2, AT-rich interactive domain-containing protein 2; ARIDI1A, AT-rich interactive domain-containing protein 1A; ATM, ataxia-telangiectasia mutated; CCNE1, cyclin E1; CDKN2A, cyclin-dependent kinase inhibitor 2A; CTNNB1, Catenin (cadherin-associated protein) beta 1; FBG, fibrinogen beta chain; FGF19, fibroblast growth factor 19; IL6ST, glycoprotein 130; JAK, janus kinase; KEAP1, kelch-like ECH-associated protein 1; MLL, mixed-lineage leukemia; mTOR, mechanistic target of rapamycin; NFE2L2, nuclear factor (erythroid-derived 2)-like 2; RB1, retinoblastoma protein; PIK2CA, phosphatidylinositol-4,5-bisphosphate 3-kinase, catalytic subunit alpha; PTEN, phosphatase and tensin homolog; RPS6KA3, ribosomal protein S6 kinase, 90kDa, polypeptide 3; STAT, signal transducer and activator of transcription; TERT, telomerase reverse transcriptase; TP53, tumor protein p53; TSC1/2, tuberous sclerosis 1/2; VEGFA, vascular endothelial growth factor A.
